Data on one enzyme class from the literature (BRENDA) (part 1 of 2)
Reaction: O-phospho-L-serine + hydrogen sulfide = L-cysteine + phosphate
Reaction and mechanism in Aeropyrum pernix: O-phospho-L-serine + hydrogen sulfide = L-cysteine + phosphate (a pyridoxal-phosphate protein, the enzyme from Aeropyrum pernix acts on both O-phospho-L-serine and O3-acetyl-L-serine, in contrast with EC 2.5.1.47, cysteine synthase, which acts only on O3-acetyl-L-serine) [Mino 2003b]; O-phospho-L-serine + hydrogen sulfide = L-cysteine + phosphate (ping-pong bi-bi mechanism) [Mino 2003c, Nakamura 2015]; O-phospho-L-serine + hydrogen sulfide = L-cysteine + phosphate (active site structure, modeling of substrate binding at the active site with Arg297 being crucial for activity) [Oda 2005]; O-phospho-L-serine + hydrogen sulfide = L-cysteine + phosphate (ping-pong bi-bi mechanism, the active site of ApOPSS contains pyridoxal 5'-phosphate linked to lysine 127 as an internal Schiff base. Binding of the primary substrate O-phospho-L-serine displaces the lysine and forms an external Schiff base, initiating the first half-reaction that yields an alpha-aminoacrylate intermediate linked to pyridoxal 5'-phosphate. The second half-reaction involves the addition of a secondary substrate to the alpha-aminoacrylate intermediate and generates an external Schiff base with cysteine. The active-site lysine reacts with this external Schiff base, releasing cysteine and regenerating the internal Schiff base with K127. When other nucleophiles are used instead of sulfide, enzyme ApOPSS produces the corresponding non-natural amino acid) [Takeda 2016]
Natural substrates and products in Aeropyrum pernix: biosynthesis of L-cysteine [Mino 2003a]; L-cysteine biosynthesis [Mino 2003b, Mino 2003c]; O-acetyl-L-serine + hydrogen sulfide -> L-cysteine + acetate [Mino 2003b]; O-phospho-L-serine + hydrogen sulfide -> L-cysteine + phosphate [Mino 2003b, Nakamura 2015, Takeda 2016]; O-acetyl-L-serine + hydrogen sulfide => L-cysteine + acetate (enzyme is involved in L-cysteine biosynthesis, pathway overview) [Mino 2003c]; O-phospho-L-serine + hydrogen sulfide => L-cysteine + phosphate (enzyme is involved in L-cysteine biosynthesis, pathway overview) [Mino 2003c]; O-phospho-L-serine + hydrogen sulfide -> L-cysteine + phosphate (enzyme is involved in L-cysteine biosynthesis) [Oda 2005]
Substrates and products in Aeropyrum pernix: L-cysteine + dithiothreitol -> S-(2,3-hydroxy-4-thiobutyl)-L-cysteine + sulfide (OASS has a high activity in the L-cysteine desulfurization reaction) [Mino 2003a]; enzyme with cystathionine beta-synthase and O-acetylserine sulfhydrylase activity in vitro, OASS has also L-serine sulfhydrylation and S-sulfo-L-cysteine synthesis activity [Mino 2003a]; O-acetyl-L-serine + sulfide -> L-cysteine + acetic acid [Mino 2003a, Mino 2003b]; 3-chloro-L-alanine + hydrogen sulfide => ? [Mino 2003c]; 3-chloro-L-alanine + sulfide -> ? (heat-labile substrate, 173% of activity compared with O-acetyl-L-serine as substrate) [Mino 2003c]; L-azaserine + hydrogen sulfide => ? (O-phospho-L-serine is a heat-stable substrate) [Mino 2003c]; L-azaserine + sulfide -> ? (same activity as with O-acetyl-L-serine as substrate) [Mino 2003c]; not: 3-chloro-D-alanine, 3-cyano-L-alanine, O-benzyl-L-serine, O-tert-butyl-L-serine, O-phospho-D-serine, O-succinyl-L-homoserine, L-homoserine [Mino 2003c]; substrate specificity, no activity with 3-chloro-D-alanine, 3-cyano-L-alanine, O-benzyl-L-serine, O-tert-butyl-L-serine, O-phospho-D-serine, O-succinyl-L-homoserine, and L-homoserine [Mino 2003c]; O-acetyl-L-serine + hydrogen sulfide => L-cysteine + acetate (O-acetyl-L-serine is a heat-labile substrate) [Mino 2003c]; O-acetyl-L-serine + sulfide -> L-cysteine + acetic acid (heat-labile substrate) [Mino 2003c]; O-phospho-L-serine + hydrogen sulfide => L-cysteine + phosphate (O-phospho-L-serine is a heat-stable substrate) [Mino 2003c]; O-phospho-L-serine + sulfide -> L-cysteine + phosphate (heat-stabile substrate, 219% of activity compared with O-acetyl-L-serine as substrate, best substrate at pH 6.7 and 60°C, formation of an alpha-aminoacrylate intermediate between O-phospho-L-serine and pyridoxal 5-phosphate) [Mino 2003c]; the enzyme also shows low L-cystathionine forming activity [Oda 2005]; O-acetyl-L-serine + hydrogen sulfide -> L-cysteine + acetate [Oda 2005]; O-phospho-L-serine + hydrogen sulfide -> L-cysteine + phosphate [Oda 2005, Nakamura 2012]; the enzyme also catalyzes the reaction of EC 2.5.1.47, cysteine synthase [Nakamura 2012]; OPSS is able to catalyze the synthetic reactions of various unnatural amino acids from OPS and nucleophiles that can substitute for sulfide [Nakamura 2015]; O-phospho-L-serine + hydrogen sulfide -> L-cysteine + phosphate (residue Arg297 near the entrance of the active site and is important for O-phospho-L-serine substrate recognition) [Nakamura 2015]
Substrates and products in Aeropyrum pernix: the enzyme is also active with O-acetyl-L-serine, cf. EC 2.5.1.47. When other nucleophiles are used instead of sulfide, enzyme ApOPSS produces the corresponding non-natural amino acid, when thiosulfate is used as nucleophile, for example, S-sulfocysteine is produced. In absence of sulfide, the primary substrate reacts with to pyridoxal 5'-phosphate in enzyme OPSS to yield an alpha-aminoacrylate intermediate, which is formed through an external Schiff base with the elimination of phosphate or acetate, the intermediate is finally degraded to pyruvate and pyridoxal 5'-phosphate by a water molecule without a nucleophile [Takeda 2016]; O-acetyl-L-serine + hydrogen sulfide -> L-cysteine + acetate (low activity) [Takeda 2016]; O-phospho-L-serine + hydrogen sulfide -> L-cysteine + phosphate (best substrate) [Takeda 2016]; O-phospho-L-serine + thiosulfate -> S-sulfocysteine + phosphate [Takeda 2016]
Cofactors in Aeropyrum pernix: pyridoxal 5'-phosphate (OASS contains 1.2 molecules pyridoxal 5'-phosphate per subunit, enzyme forms a Schiff base with pyridoxal 5'-phosphate) [Mino 2003a]; pyridoxal 5'-phosphate (required) [Mino 2003b]; pyridoxal 5'-phosphate (dependent on) [Mino 2003c]; pyridoxal 5'-phosphate (pyridoxal 5'-phosphate-dependent) [Mino 2003c]; pyridoxal 5'-phosphate (binding site in the cleft between middle and C-terminal domains through a covalent link to Lys127) [Oda 2005]; pyridoxal 5'-phosphate (crystallization data) [Nakamura 2012]; pyridoxal 5'-phosphate (linked to lysine K127 as an internal Schiff base at the active site) [Nakamura 2015, Takeda 2016]
Activators (+) in Aeropyrum pernix: dithiothreitol (slightly activates the O-phospho-L-serine sulfhydrylation reaction) [Mino 2003c]
Inhibitors (-) in Aeropyrum pernix: 3-chloro-D-alanine (18% inhibition of the O-acetyl-L-serine sulfhydrylation reaction) [Mino 2003c]; 3-Cyano-L-alanine (42% inhibition of the O-acetyl-L-serine sulfhydrylation reaction) [Mino 2003c]; Cd2+ (slightly inhibites both O-acetyl-L-serine sulfhydrylation and O-phospho-L-serine sulfhydrylation) [Mino 2003c]; CdCl2 (25°C, 10 min, 26% inhibition of the O-phospho-L-serine sulfhydrylation reaction, 15% inhibition of the O-acetyl-L-serine sulfhydrylation reaction) [Mino 2003c]; Co2+ (strongly inhibits O-acetyl-L-serine sulfhydrylation, moderately inhibites O-phospho-L-serine sulfhydrylation) [Mino 2003c]; CoCl2 (25°C, 10 min, 61% inhibition of the O-phospho-L-serine sulfhydrylation reaction, 98.8% inhibition of the O-acetyl-L-serine sulfhydrylation reaction) [Mino 2003c]; Cu2+ (strongly inhibits O-acetyl-L-serine sulfhydrylation, moderately inhibites O-phospho-L-serine sulfhydrylation) [Mino 2003c]; CuCl2 (25°C, 10 min, 79% inhibition of the O-phospho-L-serine sulfhydrylation reaction, 98.7% inhibition of the O-acetyl-L-serine sulfhydrylation reaction) [Mino 2003c]; Fe2+ (slightly inhibites both O-acetyl-L-serine sulfhydrylation and O-phospho-L-serine sulfhydrylation) [Mino 2003c]; Fe3+ (strongly inhibits O-acetyl-L-serine sulfhydrylation, slightly inhibites O-phospho-L-serine sulfhydrylation) [Mino 2003c]; FeCl2 (25°C, 10 min, 20% inhibition of the O-phospho-L-serine sulfhydrylation reaction, 27% inhibition of the O-acetyl-L-serine sulfhydrylation reaction) [Mino 2003c]; FeCl3 (25°C, 10 min, 25% inhibition of the O-phospho-L-serine sulfhydrylation reaction, 96.1% inhibition of the O-acetyl-L-serine sulfhydrylation reaction) [Mino 2003c]; Hg2+ (strongly inhibites both O-acetyl-L-serine sulfhydrylation and O-phospho-L-serine sulfhydrylation) [Mino 2003c]; HgCl2 (25°C, 10 min, 98.3% inhibition of the O-phospho-L-serine sulfhydrylation reaction, 80% inhibition of the O-acetyl-L-serine sulfhydrylation reaction) [Mino 2003c]; no inhibition by O-phospho-D-serine, EDTA, 2-mercaptoethanol, DTT, NEM, PCMB, and Gd3+, while Ca2+, K+, Na+, Mn2+, and Mg2+ are poor inhibitors; no inhibition of the O-acetyl-L-serine sulfhydrylation reaction by O-phospho-D-serine [Mino 2003c]; Ni2+ (strongly inhibits O-acetyl-L-serine sulfhydrylation, slightly inhibites O-phospho-L-serine sulfhydrylation) [Mino 2003c]; NiCl2 (25°C, 10 min, 15% inhibition of the O-phospho-L-serine sulfhydrylation reaction, almost complete inhibition of the O-acetyl-L-serine sulfhydrylation reaction) [Mino 2003c]
Inhibitors (-) in Aeropyrum pernix: O-benzyl-L-serine (36% inhibition of the O-acetyl-L-serine sulfhydrylation reaction) [Mino 2003c]; O-tert-butyl-L-serine (49% inhibition of the O-acetyl-L-serine sulfhydrylation reaction) [Mino 2003c]; Pb(CH3COO)2 (25°C, 10 min, 95% inhibition of the O-phospho-L-serine sulfhydrylation reaction, 88% inhibition of the O-acetyl-L-serine sulfhydrylation reaction) [Mino 2003c]; Pb2+ (strongly inhibites both O-acetyl-L-serine sulfhydrylation and O-phospho-L-serine sulfhydrylation) [Mino 2003c]; Zn2+ (slightly inhibites both O-acetyl-L-serine sulfhydrylation and O-phospho-L-serine sulfhydrylation) [Mino 2003c]; ZnCl2 (25°C, 10 min, 23% inhibition of the O-phospho-L-serine sulfhydrylation reaction, 25% inhibition of the O-acetyl-L-serine sulfhydrylation reaction) [Mino 2003c]
KM in Aeropyrum pernix: 0.2 mM for Sulfide (below, pH 6.7) [Mino 2003a]; 28 mM for O-acetyl-L-serine (pH 6.7) [Mino 2003a]; kinetics [Mino 2003c]; ping-pong bi-bi mechanism [Mino 2003c]; 0.25 mM for Sulfide (60°C, O-acetyl-L-serine sulfhydrylation reaction) [Mino 2003c]; 0.25 mM for hydrogen sulfide (pH 7.6, 60°C, with O-acetyl-L-serine) [Mino 2003c]; 5 mM for Sulfide (60°C, O-phospho-L-serine sulfhydrylation reaction) [Mino 2003c]; 5 mM for hydrogen sulfide (pH 7.6, 60°C, with O-phospho-L-serine) [Mino 2003c]; 12.5 mM for Sulfide (85°C, O-phospho-L-serine sulfhydrylation reaction) [Mino 2003c]; 12.5 mM for hydrogen sulfide (pH 7.6, 85°C, with O-phospho-L-serine) [Mino 2003c]; 21 mM for O-acetyl-L-serine (60°C) [Mino 2003c]; 21 mM for O-acetyl-L-serine (pH 7.6, 60°C) [Mino 2003c]; 200 mM for O-phospho-L-serine (60°C) [Mino 2003c]; 200 mM for O-phospho-L-serine (pH 7.6, 60°C) [Mino 2003c]; 250 mM for O-phospho-L-serine (85°C) [Mino 2003c]; 250 mM for O-phospho-L-serine (pH 7.6, 85°C) [Mino 2003c]; steady-state kinetics, the Km value toward O-phospho-L-serine is not significantly different between the wild-type ApOPSS and the F225A mutant, the kcat value of the wild-type ApOPSS is 4.2fold higher toward O-phospho-L-serine and 15fold higher toward O-acetyl-L-erine than that of the F225A mutant, respectively [Takeda 2016]; 0.39 mM for hydrogen sulfide (pH 7.5, 80°C, wild-type enzyme, with O-acetyl-L-serine) [Takeda 2016]; 1.6 mM for hydrogen sulfide (pH 7.5, 80°C, mutant F225A, with O-phospho-L-serine) [Takeda 2016]; 3.8 mM for hydrogen sulfide (pH 7.5, 80°C, wild-type enzyme, with O-phospho-L-serine) [Takeda 2016]
kcat in Aeropyrum pernix: 202 s-1 for O-acetyl-L-serine (pH 6.7) [Mino 2003a]; 156 s-1 for O-acetyl-L-serine (60°C) [Mino 2003c]; 156 s-1 for O-acetyl-L-serine (pH 7.6, 60°C) [Mino 2003c]; 3050 s-1 for O-phospho-L-serine (60°C) [Mino 2003c]; 3050 s-1 for O-phospho-L-serine (pH 7.6, 60°C) [Mino 2003c]; 14000 s-1 for O-phospho-L-serine (85°C) [Mino 2003c]; 14000 s-1 for O-phospho-L-serine (pH 7.6, 85°C) [Mino 2003c]; 2.6 s-1 for O-acetyl-L-serine (pH 7.5, 80°C, mutant F225A) [Takeda 2016]; 33 s-1 for hydrogen sulfide (pH 7.5, 80°C, wild-type enzyme, with O-acetyl-L-serine) [Takeda 2016]; 38 s-1 for O-acetyl-L-serine (pH 7.5, 80°C, wild-type enzyme) [Takeda 2016]; 130 s-1 for hydrogen sulfide (pH 7.5, 80°C, mutant F225A, with O-phospho-L-serine) [Takeda 2016]; 150 s-1 for O-phospho-L-serine (pH 7.5, 80°C, mutant F225A) [Takeda 2016]; 630 s-1 for O-phospho-L-serine (pH 7.5, 80°C, wild-type enzyme) [Takeda 2016]; 730 s-1 for hydrogen sulfide (pH 7.5, 80°C, wild-type enzyme, with O-phospho-L-serine) [Takeda 2016]
kcat/KM in Aeropyrum pernix: 0.07 mM-1 s-1 for O-acetyl-L-serine (pH 7.5, 80°C, mutant F225A) [Takeda 2016]; 2.3 mM-1 s-1 for O-phospho-L-serine (pH 7.5, 80°C, mutant F225A) [Takeda 2016]; 3.5 mM-1 s-1 for O-acetyl-L-serine (pH 7.5, 80°C, wild-type enzyme) [Takeda 2016]; 11 mM-1 s-1 for O-phospho-L-serine (pH 7.5, 80°C, wild-type enzyme) [Takeda 2016]; 81 mM-1 s-1 for hydrogen sulfide (pH 7.5, 80°C, mutant F225A, with O-phospho-L-serine) [Takeda 2016]; 85 mM-1 s-1 for hydrogen sulfide (pH 7.5, 80°C, wild-type enzyme, with O-acetyl-L-serine) [Takeda 2016]; 190 mM-1 s-1 for hydrogen sulfide (pH 7.5, 80°C, wild-type enzyme, with O-phospho-L-serine) [Takeda 2016]
Specific activity in Aeropyrum pernix: 50.9 µmol/min/mg (pH 6.7, 60°C, O-acetyl-L-serine sulfhydrylation) [Mino 2003a]; 54.5 µmol/min/mg (60°C, O-acetyl-L-serine sulfhydrylation reaction, recombinant OASS) [Mino 2003c]; 1 µmol/min/mg (mutant R297A, substrate O-phospho-L-serine) [Oda 2005]; 53.1 µmol/min/mg (mutant R297A, substrate O-acetyl-L-serine) [Oda 2005]; 72 µmol/min/mg (wild-type enzyme, substrate O-acetyl-L-serine) [Oda 2005]; 245 µmol/min/mg (wild-type enzyme, substrate O-phospho-L-serine) [Oda 2005]; 23 µmol/min/mg (pH 7.5, 80°C) [Nakamura 2012]
Function in Aeropyrum pernix: Intramolecular electrostatic interaction of enzyme OPSS, overview [Nakamura 2015]; three-dimensional structure analysis of enzyme ApOPSS in complex with aminoacrylate intermediate formed from pyridoxal 5'-phosphate with O-phospho-L-serine or the enzyme in complex with L-cysteine, and structure comparisons, molecular docking simulation using the structure of PDB ID 3VSA as the wild-type enzyme ApOPSS, overview [Takeda 2016]
Variants in Aeropyrum pernix: R297A (site-directed mutagenesis, highly reduced activity with phospho-L-serine compared to the wild-type enzyme) [Oda 2005]; K127A (mutant is inactive for cysteine synthesis and does not form the alpha-aminoacrylate intermediate) [Nakamura 2012]; Q224A (0.04% of wild-type activity) [Nakamura 2012]; R297A (0.3% of wild-type activity) [Nakamura 2012]; R297E (11% of wild-type activity) [Nakamura 2012]; R297K (0.2% of wild-type activity) [Nakamura 2012]; S153A (0.4% of wild-type activity) [Nakamura 2012]; S153T (0.2% of wild-type activity) [Nakamura 2012]; T152A (0.2% of wild-type activity) [Nakamura 2012]; T152S (71% of wild-type activity) [Nakamura 2012]; T203A (36% of wild-type activity) [Nakamura 2012]; T203M (0.3% of wild-type activity) [Nakamura 2012]; F225A (site-directed mutagenesis, the Km value toward O-phospho-L-serine is not significantly different between the wild-type ApOPSS and the F225A mutant, the kcat value of the wild-type ApOPSS is 4.2fold higher toward O-phospho-L-serine and 15fold higher toward O-acetyl-L-erine than that of the F225A mutant, respectively. The mutation from phenylalanine to alanine at position 225 affects the catalytic activity, not substrate binding) [Takeda 2016]
Subunits in Aeropyrum pernix: dimer (2 * 42000, SDS-PAGE) [Mino 2003a]; dimer [Mino 2003b]; dimer (2 * 42000) [Mino 2003c]; an enzyme monomer consists of 3 domains, structure overview [Oda 2005]
Molecular weight in Aeropyrum pernix: 42000 Da (2 * 42000, SDS-PAGE) [Mino 2003a]; 70580 Da (sedimentation equilibrium ultracentrifugation) [Mino 2003a]; 42000 Da (2 * 42000) [Mino 2003c]
pH optimum in Aeropyrum pernix: 6.7 [Mino 2003a]; 7.3-8.1 (at 85°C) [Mino 2003c]; 7.3-8.1 (dependent on the substrate, overview) [Mino 2003c]; 6.7 (assay at) [Nakamura 2015]; 7.5 (assay at) [Takeda 2016]
Temperature optimum in Aeropyrum pernix: 70 °C (sulfhydrylation of 3-chloro-L-alanine) [Mino 2003c]; 70 °C (with substrate 3-chloro-L-alanine) [Mino 2003c]; 80 °C (sulfhydrylation of L-azaserine) [Mino 2003c]; 80 °C (with substrate L-azaserine) [Mino 2003c]; 90 °C (sulfhydrylation of O-phospho-L-serine) [Mino 2003c]; 90 °C (with substrate O-phospho-L-serine) [Mino 2003c]; 85 °C (assay at) [Oda 2005]; 80 °C (assay at) [Nakamura 2015, Takeda 2016]
pH stability in Aeropyrum pernix: 6.1 (6 h, 100°C, 10% loss of activity) [Mino 2003a]; 6.7 (6 h, 100°C, 10% loss of activity) [Mino 2003a]; 7.5 (6 h, 100°C, 44% loss of activity) [Mino 2003a]; 8.5 (6 h, 100°C, 89% loss of activity) [Mino 2003a]
Thermal stability in Aeropyrum pernix: 100 °C (6 h, pH 6.1 and 6.7: 10% loss of activity, pH 7.5: 44% loss of activity, pH 8.5: 89% loss of activity) [Mino 2003a]; 90 °C (50% of maximum activity with 3-chloro-L-alanine as substrate) [Mino 2003c]; 100 °C (purified recombinant His-tagged enzyme, 1 h, completely stable at) [Nakamura 2015]
Storage in Aeropyrum pernix: 4°C, enzyme solution, stable [Mino 2003a]
Organic solvents in Aeropyrum pernix: 1,4-dioxane (the activity of enzyme OPSS increases in the reaction mixture containing the organic solvent, such as N,N-dimethylformamide and 1,4-dioxane) [Nakamura 2015]; N,N-dimethylformamide (the activity of enzyme OPSS increases in the reaction mixture containing the organic solvent, such as N,N-dimethylformamide and 1,4-dioxane) [Nakamura 2015]
Crystal structure in Aeropyrum pernix: hanging-drop vapor-diffusion method [Mino 2003b]; purified recombinant enzyme, optimization of crystallization method, hanging drop vapour diffusion method, enzyme in 50 mM potassium phosphate buffer pH 7.5, containing 0.2 mM pyridoxal 5'-phosphate and 0.05% sodium azide, 0.0015 ml of enzyme and reservoir solution, containing 0.1 M sodium cacodylate pH 7.4, 0.1 M sodium acetate and 30% v/v PEG 8000, are equilibrated against 0.5 ml of reservoir solution at 295°C, 2 weeks, cryoprotection by 10% v/v glycerol, X-ray diffraction structure determination and analysis at 2.2 A resolution [Mino 2003b]; wild-type and selennomethionine-labeled enzyme, sitting drop method, 20 mg/ml protein in solution with 0.1 mM pyridoxal 5'-phosphate, 3 mM 2-mercaptoethanol, reservoir solution contains 0.1 M sodium cacodylate, pH 7.0, 0.2 M sodium acetate, 21% w/v poylethylene glycol 8000, and 3 mM 2-mercaptoethanol, mixture of equal volumes of protein and reservoir solution of 0.0035 ml, equilibration against 0.1 ml reservoir solution, 25°C, 2 weeks, crystallization of the selenomethinone enzyme at pH 6.0, multi-wave anomalous dispersion, X-ray diffraction structure determination and analysis at 2.0 A resolution [Oda 2005]; structures of the enzyme without acetate, the complex formed by the K127A mutant with the external Schiff base of pyridoxal 5'-phosphate with O-phosphoserine, and the complex formed by the K127A mutant with the external Schiff base of pyridoxal 5'-phosphate with O-acetylserine, to 2.1 A resolution. No significant difference is seen in the overall structure between the free and complexed forms of the enzyme. The side chains of T152, S153, and Q224 interact with the carboxylate of the substrate. The position of R297 is significantly unchanged in the complex of the K127A mutant with the external Schiff base, allowing enough space for an interaction with O-phosphoserine. The positively charged environment around the entrance of the active site including S153 and R297 is important for accepting negatively charged substrates [Nakamura 2012]; enzyme ApOPSS in complex with aminoacrylate intermediate formed from pyridoxal 5'-phosphate with O-phospho-L-serine or enzyme in complex with L-cysteine, hanging drop vapor diffusion method, mixing of 10 mg/ml protein in 50 mM potassium phosphate, pH 7.5, containing 0.2 mM pyridoxal 5'-phosphate, 2 mM EDTA, and 2 mM TCEP-HCl, with reservoir solutions containing 0.1 M HEPES, pH 7.5, 27% v/v 2-propanol, 10-12% v/v PEG 4000, and 12 mM TCEP-HCl, X-ray diffraction structure determinatoion and analysis at 2.14-2.15 A resolution, structure modeling [Takeda 2016]
Cloning in Aeropyrum pernix: expression in Escherichia coli Rosetta (DE3), sequencing [Mino 2003a]; overexpression in Escherichia coli [Mino 2003b]; overexpression in Escherichia coli Rosetta (DE3) [Mino 2003b]; expression in Escherichia coli Rosetta (DE3) [Mino 2003c]; expression of wild-type, selenomethinonine-labeled, and mutant R297A enzymes in Escherichia coli [Oda 2005]; recombinant expression of His-tagged enzyme in Escherichia coli strain BL21 (DE3) pLysS [Nakamura 2015]
Purification in Aeropyrum pernix: recombinant OASS [Mino 2003a, Mino 2003b, Mino 2003c]; recombinant enzyme from Escherichia coli [Mino 2003b]; recombinant wild-type, selenomethinonine-labeled, and mutant R297A enzymes from Escherichia coli [Oda 2005]; recombinant His-tagged enzyme from Escherichia coli strain BL21 (DE3) pLysS by nickel affinity chromatography [Nakamura 2015]
Reaction and mechanism in Mycobacterium tuberculosis: O-phospho-L-serine + hydrogen sulfide = L-cysteine + phosphate (catalytic cycle of CysK2 and related cysteine synthases, catalytic raction mechanism of enzyme CysK2 via formation of the enzyme-aminoacrylate intermediate, accompanied by the release of a phosphate ion, commonly observed in the class of pyridoxal 5'-phosphate-dependent enzymes, overview) [Steiner 2014]
Natural substrates and products in Mycobacterium tuberculosis: enzyme is involved in an O-phosphoserine based cysteine biosynthesis pathway in Mycobacterium tuberculosis that is independent of both O-acetylserine and the sulphate reduction pathway [Agren 2008]; O-phospho-L-serine + hydrogen sulfide -> L-cysteine + phosphate [Agren 2008]; O-phospho-L-serine + thiosulfate -> S-sulfocysteine + phosphate (CysK2 utilizes O-phospho-L-serine and thiosulfate as acceptor and preferred sulfur donor substrates in a pyridoxal 5'-phosphate-dependent reaction resulting in the formation of S-sulfocysteine) [Steiner 2014]
Substrates and products in Mycobacterium tuberculosis: specificity of CysM for its amino acid substrate is more than 500-fold greater for O-phospho-L-serine than for O-acetyl-L-serine. Specificity of CysM for this physiological sulfide equivalent, sulfur carrier protein CysO-COSH, is more than 3 orders of magnitude greater than that for bisulfide. CysM active site with the bound aminoacrylate intermediate is protected from solvent and that binding of CysO-COSH produces a conformational change allowing rapid sulfur transfer [OLeary 2008]; O-acetyl-L-serine + hydrogen sulfide -> L-cysteine + acetate [OLeary 2008, Agren 2008]; O3-phospho-L-serine + hydrogen sulfide -> L-cysteine + phosphate [OLeary 2008]; O-acetylserine is not a substrate. Enzyme does not catalyze the reaction of EC 2.5.1.47, O-acetylserine sulfhydrolases [Agren 2008]; the enzyme uses a mechanism via a central aminoacrylate intermediate that is similar to that of other members of this pyridoxal 5'-phosphate-dependent enzyme family. Enzyme CysK2 does not utilize thiocarboxylated CysO as a sulfur donor but accepts thiosulfate and sulfide as donor substrates, the specificity constant kcat/Km of CysK2 for thiosulfate is 40fold higher than for sulfide, suggesting an annotation as S-sulfocysteine synthase. No significant activity with O-acetyl-L-serine, Asp, Val, Gln, Glu, Ser, Asn, Cys, Ser, Leu, homocysteine, ketoacids such as pyruvate and 2-oxoglutarate, amino acid precursors like 3-phosphoglycerate and succinate, and derivatives like N-acetylcysteine and diaminopimelic acid [Steiner 2014]; O-phospho-L-serine + thiosulfate -> S-sulfocysteine + phosphate [Steiner 2014]
Cofactors in Mycobacterium tuberculosis: pyridoxal 5'-phosphate [Agren 2008, Jurgenson 2008]; pyridoxal 5'-phosphate (bound via a covalent linkage to the side chain of Lys51) [Agren 2008]; pyridoxal 5'-phosphate (dependent on) [Steiner 2014]
KM in Mycobacterium tuberculosis: stopped-flow and Michaelis-Menten kinetic analysis, overview. The amino acrylate reaction intermediate is not stable and decomposes with a pseudo-first-order rate constant kobs of 0.12/s [Steiner 2014]; 0.044 mM for thiosulfate (pH 7.0, 22°C, recombinant wild-type enzyme) [Steiner 2014]; 0.135 mM for O-phospho-L-serine (dephosphorylation, pH 7.0, 22°C, recombinant wild-type enzyme) [Steiner 2014]; 0.214 mM for thiosulfate (pH 7.0, 22°C, recombinant mutant R243A enzyme) [Steiner 2014]; 0.374 mM for thiosulfate (dephosphorylation, pH 7.0, 22°C, recombinant wild-type enzyme) [Steiner 2014]; 0.485 mM for O-phospho-L-serine (pH 7.0, 22°C, recombinant mutant R243A enzyme) [Steiner 2014]; 1.085 mM for O-phospho-L-serine (dephosphorylation, pH 7.0, 22°C, recombinant mutant R243A enzyme) [Steiner 2014]; 1.086 mM for O-phospho-L-serine (pH 7.0, 22°C, recombinant wild-type enzyme) [Steiner 2014]
kcat in Mycobacterium tuberculosis: 0.025 s-1 for O3-acetyl-L-serine (formation of the aminoacrylate intermediate) [OLeary 2008]; 17 s-1 for O3-phospho-L-serine (formation of the aminoacrylate intermediate) [OLeary 2008]; 0.1 s-1 for O-phospho-L-serine (37°C) [Agren 2008]; 0.0067 s-1 for O-phospho-L-serine (dephosphorylation, pH 7.0, 22°C, recombinant mutant R243A enzyme) [Steiner 2014]; 0.2 s-1 for O-phospho-L-serine (dephosphorylation, pH 7.0, 22°C, recombinant wild-type enzyme) [Steiner 2014]; 0.457 s-1 for O-phospho-L-serine (pH 7.0, 22°C, recombinant mutant R243A enzyme) [Steiner 2014]; 0.913 s-1 for O-phospho-L-serine (pH 7.0, 22°C, recombinant wild-type enzyme) [Steiner 2014]
kcat/KM in Mycobacterium tuberculosis: the specificity constant kcat/Km of CysK2 for thiosulfate is 40fold higher than for sulfide [Steiner 2014]; 0.841 mM-1 s-1 for O-phospho-L-serine (pH 7.0, 22°C, recombinant wild-type enzyme) [Steiner 2014]; 0.942 mM-1 s-1 for O-phospho-L-serine (pH 7.0, 22°C, recombinant mutant R243A enzyme) [Steiner 2014]; 1.16 mM-1 s-1 for O-phospho-L-serine (dephosphorylation, pH 7.0, 22°C, recombinant wild-type enzyme) [Steiner 2014]; 3.97 mM-1 s-1 for O-phospho-L-serine (apparent second-order rate of the first half-reaction, pH 7.0, 21°C, recombinant wild-type enzyme) [Steiner 2014]
Function in Mycobacterium tuberculosis: metabolism (two biosynthetic routes to L-cysteine, each with its own specific cysteine synthase (CysK1 and CysM), are described in Mycobacterium tuberculosis, and a third putative sulfhydrylase in this pathogen, CysK2, is an S-sulfocysteine synthase, utilizing O-phosphoserine (OPS) and thiosulfate as substrates. Mycobacterial CysK2 thus provides a third metabolic route to cysteine, either directly using sulfide as donor or indirectly via S-sulfocysteine, cysteine synthasis pathways overview) [Steiner 2014]; physiological function (the enzyme synthesizes S-sulfocysteine, the can also act as a signaling molecule triggering additional responses in redox defense in the pathogen upon exposure to reactive oxygen species during dormancy) [Steiner 2014]
Variants in Mycobacterium tuberculosis: R220A (700fold lower activity with O-phospho-L-serine as substrate compared to the wild type enzyme) [Agren 2008]; R220A (significant loss in specificity for substrate O-phosphoserine. The purified R220A mutant shows an absorption spectrum identical to wild type CysM with an absorption band at 412 nm reflecting the Schiff base between Lys51 and PLP. Formation of the aminoacrylate intermediate from O-phospho-L-serine in the mutant is severely compromised, with an approximately 700fold slower rate) [Agren 2008]; K204A (to improve crystallization of CysM alone, a putative surface residue in CysM (Lys204) is mutated to alanine using site-directed mutagenesis) [Jurgenson 2008]; construction of truncated variant CysK2NT [Steiner 2014]; R243A (site-directed mutagenesis, the mutant shows increased activity compared to the wild-type enzyme) [Steiner 2014]
Subunits in Mycobacterium tuberculosis: dimer (crystal structure) [Jurgenson 2008]; dimer (in solution) [Steiner 2014]
pH optimum in Mycobacterium tuberculosis: 7 (assay at) [Steiner 2014]; 9 (the pH optimum for the dephosphorylation reaction is around pH 9.0, most likely because the spontaneous hydrolysis of the aminoacrylate intermediate is faster at this pH value, resulting in an increased turnover rate in the absence of the sulfur donor) [Steiner 2014]
Temperature optimum in Mycobacterium tuberculosis: 21-22 °C (assay at) [Steiner 2014]
Crystal structure in Mycobacterium tuberculosis: 2.1 A resolution. A model of O-phosphoserine bound to the enzyme suggests a hydrogen bonding interaction of the side chain of Arg220 with the phosphate group as a key feature in substrate selectivity [Agren 2008]; sitting drop vapour diffusion method, with 0.1 M Tris-HCl pH 7.25-7.5, 0.1 M K2HPO4, 4.3 M NaCl [Agren 2008]; the structure of the protein complex CysM-CysO is determined at 1.53 A resolution. The protein complex in the crystal structure is asymmetric with one CysO (sulfur carrier protein) protomer binding to one end of a CysM dimer. The structures of CysM is determined individually at 2.8 A resolution. Sequence alignments with homologues and structural comparisons with CysK, a cysteine synthase that does not utilize a sulfur carrier protein, reveal high conservation of active site residues, but residues in CysM responsible for CysO binding are not conserved [Jurgenson 2008]
Cloning in Mycobacterium tuberculosis: expressed in Escherichia coli BL21(DE3) cells [Agren 2008]; expression in Escherichia coli [Agren 2008]; expressed in Escherichia coli as a His-tagged fusion protein [Jurgenson 2008]; gene cysK2 or Rv0848, recombinant expression of N-terminally His6-tagged enzyme in Escherichia coli strain BL21(DE3) [Steiner 2014]
Purification in Mycobacterium tuberculosis: Ni-NTA column chromatography and Superdex-200 gel filtration [Agren 2008]; using Ni-NTA chromatography [Jurgenson 2008]; recombinant N-terminally His6-tagged enzyme from Escherichia coli strain BL21(DE3) by nickel affinity chromatography and desalting gel filtration, followed by cleavage of the His-tag using thrombin and tag elimination through another sequence of nickel affinity chromatography and gel filtration [Steiner 2014]

Enzyme: EC 2.5.1.65: O-phosphoserine sulfhydrylase.
Class: Transferases > Transferring alkyl or aryl groups, other than methyl groups > Transferring alkyl or aryl groups, other than methyl groups (only sub-subclass identified to date)
Synonyms: APE1586, ApOPSS, CysK2, CysM, O-acetyl-L-serine sulfhydrylase, O-acetylserine sulfhydrylase, O-phospho-L-serine sulfhydrylase, O-phospho-L-serine-dependent S-sulfocysteine synthase, O-phosphoserine S-sulfocysteine synthase, O-phosphoserine specific cysteine synthase, O-phosphoserine(thiol)-lyase, OASS, OPSS, Rv1336, S-sulfocysteine synthase
BRENDA pathways: cysteine metabolism
KEGG pathways: Biosynthesis of secondary metabolites; Cysteine and methionine metabolism; Microbial metabolism in diverse environments; Sulfur metabolism
MetaCyc pathways: L-cysteine biosynthesis I; L-cysteine biosynthesis IX (Trichomonas vaginalis); L-cysteine biosynthesis VIII (Thermococcus kodakarensis)
Protein in Aeropyrum pernix: studied in [Mino 2003a, Mino 2003b, Oda 2005]; hyperthermophilic archeon [Mino 2003c]; cysO (Q9YBL2) [Nakamura 2012, Nakamura 2015, Takeda 2016]
Names used in Aeropyrum pernix: APE1586 (Aeropyrum pernix K1, open reading frame) [Mino 2003a, Mino 2003b]; O-acetylserine sulfhydrylase [Mino 2003a, Mino 2003b, Mino 2003c]; OASS [Mino 2003a, Mino 2003b, Mino 2003c]; O-acetyl-L-serine sulfhydrylase [Mino 2003b]; O-phosphoserine(thiol)-lyase [Mino 2003b]; OPSS [Oda 2005, Nakamura 2012, Nakamura 2015]; O-phospho-L-serine sulfhydrylase [Nakamura 2015]; ApOPSS [Takeda 2016]
Protein in Mycobacterium tuberculosis: isoform CysM [OLeary 2008]; cysM (P9WP53) [Agren 2008]; studied in [Jurgenson 2008]; cysK2 (Q79FV4) (gene cysK2 or Rv0848) [Steiner 2014]
Names used in Mycobacterium tuberculosis: CysM [Agren 2008, Jurgenson 2008]; O-phosphoserine specific cysteine synthase [Agren 2008]; Rv1336 [Jurgenson 2008]; CysK2 [Steiner 2014]; O-phospho-L-serine-dependent S-sulfocysteine synthase [Steiner 2014]; O-phosphoserine S-sulfocysteine synthase [Steiner 2014]; S-sulfocysteine synthase [Steiner 2014]

References:
[Mino 2003a] Mino, K.; Ishikawa, K. Characterization of a novel thermostable O-acetylserine sulfhydrylase from Aeropyrum pernix K1 (2003), J. Bacteriol., 185, 2277-2284.
[Mino 2003b] Mino, K.; Oda, Y.; Ataka, M.; Ishikawa, K. Crystallization and preliminary X-ray diffraction analysis of O-acetylserine sulfhydrylase from Aeropyrum pernix K1 (2003), Acta Crystallogr. Sect. D, 59, 338-340.
[Mino 2003c] Mino, K.; Ishikawa, K. A novel O-phospho-L-serine sulfhydrylation reaction catalyzed by O-acetylserine sulfhydrylase from Aeropyrum pernix K1 (2003), FEBS Lett., 551, 133-138.
[Oda 2005] Oda, Y.; Mino, K.; Ishikawa, K.; Ataka, M. Three-dimensional structure of a new enzyme, O-phosphoserine sulfhydrylase, involved in l-cysteine biosynthesis by a hyperthermophilic archaeon, Aeropyrum pernix K1, at 2.0 A resolution (2005), J. Mol. Biol., 351, 334-344.
[OLeary 2008] OLeary, S.E.; Jurgenson, C.T.; Ealick, S.E.; Begley, T.P. O-Phospho-l-serine and the thiocarboxylated sulfur carrier protein CysO-COSH are substrates for CysM, a cysteine synthase from Mycobacterium tuberculosis (2008), Biochemistry, 47, 11606-11615.
[Agren 2008] Agren, D.; Schnell, R.; Oehlmann, W.; Singh, M.; Schneider, G. Cysteine synthase (CYSM) of Mycobacterium tuberculosis is an O-phosphoserine sulfhydrylase: Evidence for an alternative cysteine biosynthesis pathway in mycobacteria (2008), J. Biol. Chem., 283, 31567-31574.
[Jurgenson 2008] Jurgenson, C.T.; Burns, K.E.; Begley, T.P.; Ealick, S.E. Crystal structure of a sulfur carrier protein complex found in the cysteine biosynthetic pathway of Mycobacterium tuberculosis (2008), Biochemistry, 47, 10354-10364.
[Nakamura 2012] Nakamura, T.; Kawai, Y.; Kunimoto, K.; Iwasaki, Y.; Nishii, K.; Kataoka, M.; Ishikawa, K. Structural analysis of the substrate recognition mechanism in O-phosphoserine sulfhydrylase from the hyperthermophilic archaeon Aeropyrum pernix K1 (2012), J. Mol. Biol., 422, 33-44.
[Nakamura 2015] Nakamura, T.; Asai, S.; Nakata, K.; Kunimoto, K.; Oguri, M.; Ishikawa, K. Thermostability and reactivity in organic solvent of O-phospho-L-serine sulfhydrylase from hyperthermophilic archaeon Aeropyrum pernix K1 (2015), Biosci. Biotechnol. Biochem., 79, 1280-1286.
[Takeda 2016] Takeda, E.; Kunimoto, K.; Kawai, Y.; Kataoka, M.; Ishikawa, K.; Nakamura, T. Role of F225 in O-phosphoserine sulfhydrylase from Aeropyrum pernix K1 (2016), Extremophiles, 20, 733-745.
[Steiner 2014] Steiner, E.M.; Boeth, D.; Loessl, P.; Vilaplana, F.; Schnell, R.; Schneider, G. CysK2 from Mycobacterium tuberculosis is an O-phospho-L-serine-dependent S-sulfocysteine synthase (2014), J. Bacteriol., 196, 3410-3420.